# hsa-miR-3122

Organism: Homo sapiens
Source: miRTarBase
Content: experimentally tested microRNA to target interactions; genes are those of the organism named

Weak evidence from HITS-CLIP, PMID 19536157 (6):
GNL3L, ISY1, PGPEP1, STARD8, CIAO1, RBM48

Weak evidence from HITS-CLIP, PMID 23313552 (59):
CDH7, RAB4A, ZNF641, SNRPD3, STK4, RETREG2, FUT2, FNDC3B, TNFRSF13C, TTC21B, YME1L1, C11orf58, TES, ATXN3, SNRPD1, SLC1A5, TMPRSS12, PJVK, EVI5, MICOS10, SIT1, OCRL, ZNF286B, INMT, RPL24,
ASXL2, GP5, PLLP, FYTTD1, FBXO45, CCDC80, TMEM120B, ZNF749, ADIPOQ, TACO1, GARIN1A, AGTRAP, AGXT2, CEP104, GOLGA3, CD46, PNMA2, QPCTL, MRNIP, ZNF17, PIGR, TANGO2, MANSC1, PARP2, DHDDS,
GPBP1, NUDT7, ZNF708, ZYG11A, DSN1, SCNM1, COX18, KIAA1328, TFDP2

Weak evidence from HITS-CLIP, PMID 23706177 (2):
ITGA3, SLC11A2

Weak evidence from HITS-CLIP, PMID 23824327 (182):
ABI2, ACAA2, ACOX1, AFG2A, AGAP9, AHR, AKIP1, ANGPT4, ANKFY1, APOBEC3F, ARMH3, ARSK, ATL3, ATP6V1A, BCL10, BPNT1, BZW1, CAPN7, CBY3, CCL22, CCNF, CDC73, CEP43, CEP97, CERT1,
CHMP1B, CLEC17A, CLSTN1, CPM, CPSF2, CRCP, CRIPT, CSTF1, DARS1, DESI1, DNAH9, DNAJC10, DNAL1, DSEL, DYRK4, EBNA1BP2, EHD2, ERCC6L2, ERGIC1, FAHD1, FAM186A, FAT3, FBXW8, FOSL2, FRRS1,
GALNT10, GCNT4, GGCX, GJD3, GLP2R, HECTD3, HINT1, IGF1, IGSF6, IL12RB2, ITGB3, KCNK5, KIAA1210, KIF1C, KLHL21, KLHL26, KLLN, LINC00598, LINC02908, LLGL1, LRIG2, LRRC47, LYSET, MAPKAPK5, MARCHF6,
MCF2L2, MLH1, MOB1B, MOB3A, MORN4, MRO, MRPS16, MSANTD4, MSRB2, MTMR10, MYH9, NAV1, NCKIPSD, NDUFA7, NHLRC2, NKRF, NPR1, NUDT19, NUP155, OSBPL10, OSBPL2, PAQR5, PCDHA6, PCDHB11, PCNP,
PI4K2B, PLD6, PLEKHA1, PLEKHH1, PMPCA, POLR2J3, PPM1D, PPM1L, PPP1R16B, PPTC7, PRECSIT, PRICKLE1, PRRG4, PTRH2, RASSF9, RBBP4, RBMS2, RFTN2, RHOF, RMDN1, RNF24, RPL7L1, RRAD, SCD5, SCUBE3,
SFT2D2, SGTB, SIGLEC10, SLC10A6, SLC19A3, SLC1A2, SLC25A34, SLC29A4, SLC35E2A, SLC38A7, SLFN12L, SMTNL2, SNX1, SP140L, SSR1, SSR3, SYNC, SYNJ2, TASOR, TBC1D19, TESMIN, THAP5, TLN1, TMEM239, TMEM91,
TMPPE, TOR1AIP2, TOX4, TRAF3IP2, TRIM66, TRPM6, TRUB2, TTC39B, TTC9C, UBE2D4, UBE2F, UPK3BL1, UQCRQ, WDR12, WDR55, WDR75, WHAMM, WIZ, WWTR1, XKR4, ZDHHC20, ZKSCAN3, ZNF124, ZNF280C, ZNF284,
ZNF324B, ZNF451, ZNF490, ZNF623, ZNF701, ZNF770, ZSCAN29

Weak evidence from HITS-CLIP, PMID 27418678 (10):
NRIP3, MATN3, GRIK2, SOX6, SHISA2, MDM4, YY1, RBM43, ARL5C, TVP23C

Weak evidence from PAR-CLIP, PMID 20371350 (7):
SLC6A9, FOXC1, ETV3, IGFBP5, GOLGA4, SUSD1, FGF2

Weak evidence from PAR-CLIP, PMID 21572407 (9):
C18orf32, CD3D, KLF17, KLF8, LY6G5B, SEPHS1, TMEM245, TMEM33, ZFP91

Weak evidence from PAR-CLIP, PMID 22012620 (3):
CLOCK, CRIPTO3, PPP1R15B

Weak evidence from PAR-CLIP, PMID 22100165 (3):
- NPY4R (neuropeptide Y receptor Y4)
- AQR (aquarius intron-binding spliceosomal factor)
- CLCN6 (Cl-/H+ antiporter 6)

Weak evidence from PAR-CLIP, PMID 23446348 (30):
ADAMTS4, ALG10B, DNAH17, DUSP28, ESCO2, FBXW2, FTO, GHITM, GNG4, H2AC13, H2BC7, IRAK3, LSG1, MCRIP2, MED28, METTL14, MRRF, RPAP2, RPP30, SF3B3, SUGT1, SUMF2, TMEM11, TMEM41B, TNRC6A,
XIAP, ZCCHC8, ZFAND4, ZNF70, ZNF703

Weak evidence from PAR-CLIP, PMID 23592263 (20):
BAMBI LMBR1L NAA25 TBXA2R H4C15 CCDC117 SERAC1 ACADL LYN UBE2B NUP43 ADA2 TTLL1 ZNF584 PHAX H4C14 ZNF557 HAUS3 STMN1 HAVCR2

Weak evidence from PAR-CLIP, PMID 26701625 (10):
CDCP1, GAN, FBXW7, JADE2, EIF1AD, KDM2A, H4C5, CNTLN, PDGFB, COL1A1

Weak evidence from PAR-CLIP, PMID 27292025 (29):
TCF23 ZNF713 TXNDC16 TMED10 TYRO3 GINM1 MYOM2 CGNL1 RAB5B CYP51A1 LRRC3C GAPVD1 CNBP TRAPPC2B CLPB GNAI3 REEP3 CD180 YES1 ZNF329 PPFIBP1 HEXA S1PR2 FAM151B INTS13
USP6NL ZNF790 SERTAD1 CRPPA
